Data on one enzyme class from the literature (BRENDA) (part 15 of 21)
Reaction: Release of an N-terminal amino acid, Xaa-/-Yaa- from a peptide, amide or arylamide. Xaa is preferably Ala, but may be most amino acids including Pro (slow action). When a terminal hydrophobic residue is followed by a prolyl residue, the two may be released as an intact Xaa-Pro dipeptide

Localisation (continued):
- intracellular; Lactococcus lactis, Pseudomonas fluorescens [Exterkate 1992, Jankiewicz 2003]
- intracellular (the enzyme contains no secretion signal sequence); Streptomyces lividans [Butler 2004]
- lysosome; Mus musculus [Witek 2004]
- membrane; Rattus norvegicus, Sus scrofa, Homo sapiens, Lactococcus lactis, Lymantria dispar, Capra hircus, Brucella melitensis, Cavia porcellus, Oryctolagus cuniculus, Anopheles gambiae, Escherichia coli, Aedes aegypti, Acyrthosiphon pisum [Kozak 1982, Noble 2000, Bernkop-Schnurch 2001, Thielitz 2004, Saitoh 2006, Turner 2004, Mabjeesh 2005, Gasparello-Clemente 2003, Contreras-Rodriguez 2006, Vanderheyden 2006, Shang 2008a, Gera 2006, Yang 2008, Uehara 2009, Li 2008, Shim 2008, Zhang 2008a, Addlagatta 2008, Grzywa 2008, Mawrin 2009, Zhang 2008b, Gabrilovac 2008, Cai 2008, Lukaszuk 2008, Kuehlmann 2009]
- membrane; further papers [Mina-Osorio 2008, Chen 2009, Liu 2009b, Linz 2015]
- membrane (bound); Aedes aegypti, Rattus norvegicus, Gallus gallus, Homo sapiens [Pootanakit 2003, Irazusta 2003, Sihn 2006, Gabrilovac 2004]
- membrane (bound, brush border); Mus musculus, Homo sapiens [Kasman 2005]
- membrane (brush border); Manduca sexta, Plutella xylostella [Adang 2004]
- membrane (brush border membrane); Torpedo marmorata, Rattus norvegicus, Bombyx mori, Sus scrofa, Manduca sexta, Plutella xylostella, Lymantria dispar [O'Callaghan B.; Synguelakis 1994, Tate 1985, Erickson 1983, Hua 1998, Gray 1977, Maroux 1973, Kim 1976, Wojnarowska 1975, Denholf 1997, Lee 1996, Stephens 2004]
- membrane (brush border membranes); Homo sapiens, Rattus norvegicus, Sus scrofa, Oryctolagus cuniculus [Turner 2004]
- membrane (cell surface); Homo sapiens [Bauvois 2003]
- membrane (cerebral membrane); Rattus norvegicus [Gros 1985]
- membrane (comparison of enzyme activity in membranes of COS-7 cells, HEK-293 cells, SK-N-MC cells, CHO-K1 cells and MDBK cells. In all cell types, cystinyl aminopeptidase predominates over aminopepetidase N); Homo sapiens [Demaegdt 2006]
- membrane (epithelial cell, brush border); Bombyx mori [Shitomi 2006]
- membrane (intergral); Homo sapiens [Kehlen 2004]
- membrane (membrane aminopeptidase N is the minor aminopeptidase N in Eimeria tenella oocysts compared to cytosolic aminopeptidase N, EC 3.4.11.14); Eimeria tenella [Fetterer 2005]
- membrane (memebrane-bound); Homo sapiens [Bizon 2017]
- membrane (microvillus membrane); Sus scrofa, Homo sapiens [Sj¸str¸m 1978, Olsen 1988]
- membrane (mucosal membrane); Sus scrofa, Homo sapiens [Terashima 1995, McClellan 1980]
- membrane (plasma membrane); Bombyx mori [Tomita 1994]
- membrane (transmembrane protein); Homo sapiens [Inagaki 2010]
- membrane (type II transmembrane protein expressed on the cell suface); Homo sapiens [Lendeckel 2004]
- microsome; Sus scrofa, Homo sapiens, Rattus norvegicus, Oryctolagus cuniculus [Delange 1971, Wachsmuth 1966a, Turner 2004, Banegas 2006, Li 2007, Proost 2007, Li 2008, Grzywa 2008, Wang 2008, Tu 2008, Shang 2008b, Li 2009a, Li 2009b, Yang 2009, Liu 2009a, Li 2010, Gong 2016]
- microvillus (microvilli of the posterior midgut); Anopheles gambiae [Zhang 2008a]
- plasma membrane; Homo sapiens, Mus musculus, Sus scrofa [Fontijn 2006, Chang 2005, Mina-Osorio 2006a, Kunii 2005, Kasman 2005, Nam 2010]
- plasma membrane (anchored by its N-terminal segment); Mus musculus [Aozuka 2004]
- plasma membrane (apical, enzyme content in non-canalicular and canalicular cell membranes); Homo sapiens [Roecken 2005]
- plasma membrane (bound); Homo sapiens [Mina-Osorio 2005]
- plasma membrane (ectoenzyme); Homo sapiens [Riemann 2005, Wentworth 2005]
- plasma membrane (the enzyme is associated to the plasmam membrane at the cytosolic side); Pseudomonas aeruginosa [Jankiewicz 2003]
- plasma membrane (transmembrane enzyme, anchored via its N-terminus); Homo sapiens [Bauvois 2006]
- plasma membrane (type II integral membrane protein located on the plasma membrane as an ectoenzyme); Homo sapiens, Rattus norvegicus, Sus scrofa, Oryctolagus cuniculus [Turner 2004]
- plasma membrane (type II membrane-bound ectoenzyme); Homo sapiens [Xu 2005]
- soluble; Sus scrofa, Rattus norvegicus [Vanderheyden 2006, Shibata 2016]
- soluble (intracellular); Rattus norvegicus, Oncorhynchus mykiss, Sparus aurata [Agirregoitia 2005]
- vesicle; Anopheles gambiae [Zhang 2008a]

Source tissue:
- developmental expression of the enzyme, overview; Eimeria tenella [Fetterer 2005]
- enzyme expression and activity during ontogeny, detailed overview, no activity in ectoderm; Gallus gallus [Sihn 2006]
- enzyme expression during whole life cycle, 4fold up-regulation in case of oxygen or phosphorus deficit, but not in case of nitrogen or carbon deficit; Escherichia coli [Jankiewicz 2003]
- enzyme in visceral organs during alterations in body fluid volume and osmolality, overview; Rattus norvegicus [Gasparello-Clemente 2003]
- expression pattern, the enzyme shows increased surface expression in cases of malignant transformation, inflammation, or T-cell activation, no activity in B-cells and resting T-cells; Homo sapiens [Alfalah 2006]
- immunohistochemic analysis; Rattus norvegicus [Shibata 2016]
- no enzyme in plasma membrane vesicles prepared from milk; Capra hircus [Mabjeesh 2005]
- no or poor expression in poorly invasive lung adenocarcinoma CL1-0 cells; Homo sapiens [Chang 2005]
- ontogenic and adult whole body distribution of aminopeptidase N, developmental expression pattern in organ compartments, detailed overview; Rattus norvegicus [Jardinaud 2004]
- quantitative expression analysis; Homo sapiens [Kehlen 2004]
- the CD13 expression level seems to be correlated with tumor angiogenesis resulting in tumor invasion; Homo sapiens [Ichimura 2006]
- tissue distribution of enzyme activity, overview; Rattus norvegicus, Oncorhynchus mykiss, Sparus aurata [Agirregoitia 2005]
- wide tissue distribution; Homo sapiens, Rattus norvegicus, Sus scrofa, Oryctolagus cuniculus [Turner 2004]
- wide tissue distribution, expression analysis, detailed overview; Homo sapiens [Lendeckel 2004]
- 1F6 cell (melanoma cell line); Homo sapiens [Fontijn 2006]
- 3T12 cell (fibroblast cell line); Mus musculus [Kasman 2005]
- A-375 cell; Homo sapiens [Saitoh 2006, Zhang 2008b]
- A-549 cell; Homo sapiens [Kuehlmann 2009, Gong 2016]
- acute B-cell leukemia cell; Homo sapiens [Saxena 2010]
- acute myeloid leukemia cell; Homo sapiens [Mina-Osorio 2008]
- adrenal gland; Rattus norvegicus [Gasparello-Clemente 2003]
- alveolar macrophage; Felis catus, Homo sapiens [Takano 2008, Mina-Osorio 2008]
- amygdala; Rattus norvegicus [Irazusta 2003]
- aorta (endothelial cell); Bos taurus, Homo sapiens [Lee 2005, Fukasawa 2006]
- artery (arterial smooth muscle); Homo sapiens, Oryctolagus cuniculus [Gera 2006]
- astrocyte; Sus scrofa [Turner 2004]
- B-cell leukemia cell; Homo sapiens [Lendeckel 2004]
- B16-BL6 cell (melanoma cell line); Mus musculus [Aozuka 2004]
- basophil; Homo sapiens [Sonneck 2008]
- BEN-MEN-1 cell; Homo sapiens [Mawrin 2009]
- bile; Homo sapiens [Mina-Osorio 2008]
- bile canaliculus (surface membrane); Rattus norvegicus [Shibata 2016]
- blood plasma; Rattus norvegicus, Oncorhynchus mykiss, Sparus aurata [Agirregoitia 2005]
- blood plasma (in women with active exposure to tobacco smoke, a higher activity level of alanine aminopeptidase and gamma-glutamyltransferase in the plasma is found); Homo sapiens [Bizon 2017]
- blood vessel (angiogenic); Gallus gallus [Sihn 2006]
- blood vessel (lung endothelium); Sus scrofa [Turner 2004]
- blood vessel (surrounding a lung tumor nest); Homo sapiens [Ichimura 2006]
- blood vessel endothelium (lung blood vessels); Sus scrofa [Turner 2004]
- bone (adult); Rattus norvegicus [Jardinaud 2004]
- bone marrow; Mus musculus, Homo sapiens [Kasman 2005]
- brain; Rattus norvegicus, Homo sapiens, Gallus gallus, Mus musculus [Gros 1985, Noble 2000, Irazusta 2003, Iturrioz 2004, Sihn 2006, Turner 2004, Bauvois 2006, Banegas 2006, Tsirulnikov 2012]
- brain (cortex and anterior brain, striatum and middle brain, posterior brain, low enzyme activity); Rattus norvegicus, Oncorhynchus mykiss, Sparus aurata [Agirregoitia 2005]
- brain (endothelial cells, synaptic membranes of astro- and pericytes); Sus scrofa [Turner 2004]
- brain (of fully or partially kindled rats. Aminopeptidase N mRNA levels are decreased at stage II and increased at stage V of kindling, in frontal cortex-olfactory tubercle, and hippocampus. Neprilysin and aminopeptidase N enzymatic activities, follow similar variations to their respective mRNA levels. The coordinated changes of neprilysin and aminopeptidase N expression are opposite to those previously observed for pyroglutamyl peptidaseII mRNA and activity levels in limbic regions); Rattus norvegicus [de Gortari 2007]
- carcinoma cell; Homo sapiens [Bauvois 2006, Gong 2016]
- carcinoma cell (human gastric carcinoma); Homo sapiens [Kawamura 2007]
- cartilage; Rattus norvegicus [Jardinaud 2004]
- cell suspension culture (long-term, from seedlings); Citrullus lanatus subsp. vulgaris [Barth 2005]
- central nervous system; Drosophila melanogaster [Adang 2004]
- cerebellum; Rattus norvegicus [Noble 2000]
- cerebellum (low enzyme activity); Rattus norvegicus, Oncorhynchus mykiss, Sparus aurata [Agirregoitia 2005]
- CL1-0 cell; Homo sapiens [Mina-Osorio 2008]
- CL1-5 cell (highly invasive lung adenocarcinoma cell line, high expression level); Homo sapiens [Chang 2005]
- colonic mucosa; Rattus norvegicus [Timofeeva 2008]
- commercial preparation; Sus scrofa [Grembecka 2003]
- culture fluid; Streptomyces sp. [Hatanaka 2007]
- dendritic cell; Homo sapiens [Mina-Osorio 2008]
- DU-145 cell; Homo sapiens [Teranishi 2008]
- duodenal mucosa; Rattus norvegicus [Timofeeva 2008]
- egg (fertilized); Gallus gallus [Sihn 2006]
- embryo; Rattus norvegicus, Homo sapiens [Jardinaud 2004, Wentworth 2005]
- embryo (occurs with beginning of gastrulation, cardiovascular compartment and hematopoietic compartment, i.e. yolk sac and aorta-gonad-mesonephros region); Gallus gallus [Sihn 2006]
- endoderm (area pelludica, area opaca); Gallus gallus [Sihn 2006]
- endothelial cell; Sus scrofa, Homo sapiens, Mus musculus [Shim 2004, Bauvois 2006, Kasman 2005, Mina-Osorio 2008]
- endothelial cell (aortic); Bos taurus [Lee 2005]
- epididymis; Rattus norvegicus [Kozak 1982]
- epithelial cell; Homo sapiens, Bombyx mori, Lymantria dispar [Lendeckel 2004, Shitomi 2006, Bauvois 2006, Valaitis 2008]
- epithelial cell (the protein localizes to the apical side of posterior midgut epithelial cells of larva); Aedes aegypti [Chen 2009]
- epithelium; Gallus gallus, Homo sapiens [Sihn 2006, Wentworth 2005]
- ES-2 cell (has high levels of APN/CD13); Homo sapiens [Cui 2010]
- eye; Rattus norvegicus [Jardinaud 2004]
- F5 meningioma cell; Homo sapiens [Mawrin 2009]
- fat body (enzyme expression is restricted to the fat body); Spodoptera litura [Budatha 2007]
- fibroblast; Homo sapiens, Mus musculus [Bauvois 2006, Kasman 2005]
- fibroblast (gingival); Homo sapiens [Kunii 2005]
- fibroblast (lung); Homo sapiens [Wentworth 2005]

Enzyme: EC 3.4.11.2: membrane alanyl aminopeptidase.

References:
[Delange 1971] Delange, R.J.; Smith, E.L. Leucine aminopeptidase and other N-terminal exopeptidases (1971), The Enzymes, 2nd Ed. (Boyer, P. D. , Lardy, H. , Myrbäck, K. , eds. ), 3, 81-118.
[O'Callaghan B.; Synguelakis 1994] O'Callaghan B.; Synguelakis, M.; Le Gal La Salle, G.; Morel,N. Characterization of aminopeptidase N from Torpedo marmorata kidney (1994), Biol. Cell., 81, 121-130.
[Terashima 1995] Terashima, H.; Bunnett, N.W. Purification and characterization of aminopeptidase M from muscle and mucosa of the pig intestine (1995), J. Gastroenterol., 30, 696-704.
[Exterkate 1992] Exterkate, F.A.; De Jong.M.; De Veer G.J.C.M.; Baankreis, R. Location and characterization of aminopeptidase N in Lactococcus lactis subsp. cremoris HP (1992), Appl. Microbiol. Biotechnol., 37, 46-54.
[Tate 1985] Tate, S.S. Microvillus membrane peptidases that catalyze hydrolysis of cysteinylglycine and its derivatives (1985), Methods Enzymol., 113, 471-484.
[Gros 1985] Gros, C.; Giros, B.; Schwartz, J.C. Identification of aminopeptidase M as an enkephalin-inactivating enzyme in rat cerebral membranes (1985), Biochemistry, 24, 2179-2185.
[Erickson 1983] Erickson, R.H.; Kim, Y.S. Interaction of purified brush-border membrane aminopeptidase N and dipeptidyl peptidase IV with lectin-sepharose derivatives (1983), Biochim. Biophys. Acta, 743, 37-42.
[Kozak 1982] Kozak, E.M.; Tate, S.S. Glutathione-degrading enzymes of microvillus membranes (1982), J. Biol. Chem., 257, 6322-6327.
[McClellan 1980] McClellan, J.B.; Garner, C.W. Purification and properties of human intestine alanine aminopeptidase (1980), Biochim. Biophys. Acta, 613, 160-167.
[Sj¸str¸m 1978] Sj¸str¸m, H.; Noren, O.; Jeppesen, L.; Staun, M.; Svensson, B.; Christiansen, L. Purification of different amphiphilic forms of a microvillus aminopeptidase from pig small intestine using immunoadsorbent chromatography (1978), Eur. J. Biochem., 88, 503-511.
[Hua 1998] Hua, G.; Tsukamoto, K.; Taguchi, R.; Tomita, M.; Miyajima, S.; Ikezawa, H. Characterization of aminopeptidase N from the brush border membrane of the larvae midgut of silkworm, Bombyx mori as a zinc enzyme [published erratum appears in Biochim Biophys Acta 1998 Sep 8;1387(1-2):486 (1998), Biochim. Biophys. Acta, 1383, 301-310.
[Gray 1977] Gray, G.M.; Santiago, N.A. Intestinal surface amino-oligopeptidases. I. Isolation of two weight isomers and their subunits from rat brush border (1977), J. Biol. Chem., 252, 4922-4928.
[Maroux 1973] Maroux, S.; Louvard, D.; Baratti, J. The aminopeptidase from hog intestinal brush border (1973), Biochim. Biophys. Acta, 321, 282-295.
[Wachsmuth 1966a] Wachsmuth, E.D.; Fritze, I.; Pfleiderer, G. An aminopeptidase occurring in pig kidney. I. An improved method of preparation. Physical and enzymic properties (1966), Biochemistry, 5, 169-174.
[Kim 1976] Kim, Y.S.; Brophy, E.J. Rat intestinal brush border membrane peptidases. I. Solubilization, purification, and physicochemical properties of two different forms of the enzyme (1976), J. Biol. Chem., 251, 3199-3205.
[Olsen 1988] Olsen, J.; Cowell, G.M.; Konigshofer, E.; Danielsen, E.M.; Moller, J.; Laustsen, L.; Hansen, O.C.; Welinder, K.G.; Engberg, J.; Hunziker, W.; Spiess, M.; Sj¸str¸m, H.; Noren, O. Complete amino acid sequence of human intestinal aminopeptidase N as deduced from cloned cDNA (1988), FEBS Lett., 238, 307-314.
[Wojnarowska 1975] Wojnarowska, F.; Gray, G.M. Intestinal surface peptide hydrolases: identification and characterization of three enzymes from rat brush border (1975), Biochim. Biophys. Acta, 403, 147-160.
[Tomita 1994] Tomita, M.; Obara, H.; Takesue, Y.; Tamura, H.O.; Miyajima, S.; Taguchi, R.; Ikezawa, H. The interaction of human serum albumin in the native and fully reduced states with apolipoprotein E, serum amyloid protein and very low density lipoproteins from human plasma (1994), Int. J. Biochem., 26, 977-986.
[Denholf 1997] Denholf, P.; Hendrickx, K.; Van Damme, J.; Jansens, S.; Peferoen, M.; Degheele, D.; Van Rie, J. Cloning and characterization of Manduca sexta and Plutella xylostella midgut aminopeptidase N enzymes related to Bacillus thuringiensis toxin-binding proteins (1997), Eur. J. Biochem., 248, 748-761.
[Lee 1996] Lee, M.K.; You, T.H.; Young, B.A.; Cotrill, J.A.; Valaitis, A.P.; Dean, D.H. Aminopeptidase N purified from gypsy moth brush border membrane vesicles is a specific receptor for Bacillus thuringiensis CryIAc toxin (1996), Appl. Environ. Microbiol., 62, 2845-2849.
[Noble 2000] Noble, F.; Luciani, N.; Da Nacimento, S.; Lai-Kuen, R.; Bischoff, L.; Chen, H.; Fournie-Zaluski, M.C.; Roques, B.P. Binding propeties of a highly potent and selecive iodinated aminopeptidase N inhibitor appropriate for radioautography (2000), FEBS Lett., 467, 81-86.
[Pootanakit 2003] Pootanakit, K.; Angsuthanasombat, C.; Panyim, S. Identification of two isoforms of aminopeptidase N in Aedes aegypti larval midgut (2003), J. Biochem. Mol. Biol., 36, 508-513.
[Grembecka 2003] Grembecka, J.; Mucha, A.; Cierpicki, T.; Kafarski, P. The most potent organophosphorus inhibitors of leucine aminopeptidase. Structure-based design, chemistry, and activity (2003), J. Med. Chem., 46, 2641-2655.
[Bauvois 2003] Bauvois, B.; Puiffe, M.L.; Bongui, J.B.; Paillat, S.; Monneret, C.; Dauzonne, D. Synthesis and biological evaluation of novel flavone-8-acetic acid derivatives as reversible inhibitors of aminopeptidase N/CD13 (2003), J. Med. Chem., 46, 3900-3913.
[Bernkop-Schnurch 2001] Bernkop-Schnurch, A.; Zarti, H.; Walker, G.F. Thiolation of polycarbophil enhances its inhibition of intestinal brush border membrane bound aminopeptidase N (2001), J. Pharm. Sci., 90, 1907-1914.
[Irazusta 2003] Irazusta, J.; Larrinaga, G.; Agirregoitia, N.; Varona, A.; Casis, L. Effects of morphine administration and its withdrawal on rat brain aminopeptidase activities (2003), Regul. Pept., 110, 225-230.
[Barth 2005] Barth, A.; Siekel, P.; Sedlarova, E.; Valent, A.; Tokhtaeva, E. Study of immobilized and extracellular aminopeptidases of watermelon (2005), Acta Histochem., 107, 253-259.
[Jankiewicz 2003] Jankiewicz, U.; Bielawski, W. The properties and functions of bacterial aminopeptidases (2003), Acta Microbiol. Pol., 52, 217-231.
[Lendeckel 2004] Lendeckel, U.; Bukowska, A.; Laettig, J.H.; Brandt, W. Alanyl-aminopeptidases in human T cells. Structures and functions (2004), Aminopeptidases in Biology and Disease (Hooper, N. M. ; Lendechel, U. , eds. ), 2, 201-227.
[Iturrioz 2004] Iturrioz, X.; Reaux-Le Goazigo, A.; Llorens-Cortes, C. Aminopeptidase inhibitors as anti-hypertensive drugs (2004), Aminopeptidases in Biology and Disease (Hooper, N. M. ; Lendechel, U. , eds. ), 2, 229-250.
[Thielitz 2004] Thielitz, A.; Bukowska, A.; Wolke, C.; Vetter, R.; Lendeckel, U.; Wrenger, S.; Hashimoto, Y.; Ansorge, S.; Gollnick, H.; Reinhold, D. Identification of extra- and intracellular alanyl aminopeptidases as new targets to modulate keratinocyte growth and differentiation (2004), Biochem. Biophys. Res. Commun., 321, 795-801.
[Riemann 2005] Riemann, D.; Tcherkes, A.; Hansen, G.H.; Wulfaenger, J.; Blosz, T.; Danielsen, E.M. Functional co-localization of monocytic aminopeptidase N/CD13 with the Fc gamma receptors CD32 and CD64 (2005), Biochem. Biophys. Res. Commun., 331, 1408-1412.
[Jardinaud 2004] Jardinaud, F.; Banisadr, G.; Noble, F.; Melik-Parsadaniantz, S.; Chen, H.; Dugave, C.; Laplace, H.; Rostene, W.; Fournie-Zaluski, M.C.; Roques, B.P.; Popovici, T. Ontogenic and adult whole body distribution of aminopeptidase N in rat investigated by in vitro autoradiography (2004), Biochimie, 86, 105-113.
[Saitoh 2006] Saitoh, Y.; Koizumi, K.; Minami, T.; Sekine, K.; Sakurai, H.; Saiki, I. A derivative of aminopeptidase inhibitor (BE15) has a dual inhibitory effect of invasion and motility on tumor and endothelial cells (2006), Biol. Pharm. Bull., 29, 709-712.
[Lee 2005] Lee, J.; Shim, J.S.; Jung, S.A.; Lee, S.T.; Kwon, H.J. N-hydroxy-2-(naphthalene-2-ylsulfanyl)-acetamide, a novel hydroxamic acid-based inhibitor of aminopeptidase N and its anti-angiogenic activity (2005), Bioorg. Med. Chem. Lett., 15, 181-183.
[Fontijn 2006] Fontijn, D.; Duyndam, M.C.; van Berkel, M.P.; Yuana, Y.; Shapiro, L.H.; Pinedo, H.M.; Broxterman, H.J.; Boven, E. CD13/Aminopeptidase N overexpression by basic fibroblast growth factor mediates enhanced invasiveness of 1F6 human melanoma cells (2006), Br. J. Cancer, 94, 1627-1636.
[Shim 2004] Shim, J.S.; Lee, H.S.; Shin, J.; Kwon, H.J. Psammaplin A, a marine natural product, inhibits aminopeptidase N and suppresses angiogenesis in vitro (2004), Cancer Lett., 203, 163-169.
[Aozuka 2004] Aozuka, Y.; Koizumi, K.; Saitoh, Y.; Ueda, Y.; Sakurai, H.; Saiki, I. Anti-tumor angiogenesis effect of aminopeptidase inhibitor bestatin against B16-BL6 melanoma cells orthotopically implanted into syngeneic mice (2004), Cancer Lett., 216, 35-42.
[Fukasawa 2006] Fukasawa, K.; Fujii, H.; Saitoh, Y.; Koizumi, K.; Aozuka, Y.; Sekine, K.; Yamada, M.; Saiki, I.; Nishikawa, K. Aminopeptidase N (APN/CD13) is selectively expressed in vascular endothelial cells and plays multiple roles in angiogenesis (2006), Cancer Lett., 243, 135-143.
[Xu 2005] Xu, W.; Li, Q. Progress in the development of aminopeptidase N (APN/CD13) inhibitors (2005), Curr. Med. Chem., 5, 281-301.
[Sihn 2006] Sihn, G.; Savary, K.; Michaud, A.; Fournie-Zaluski, M.C.; Roques, B.P.; Corvol, P.; Gasc, J.M. Aminopeptidase N during the ontogeny of the chick (2006), Differentiation, 74, 119-128.
[Stephens 2004] Stephens, E.; Sugars, J.; Maslen, S.L.; Williams, D.H.; Packman, L.C.; Ellar, D.J. The N-linked oligosaccharides of aminopeptidase N from Manduca sexta: site localization and identification of novel N-glycan structures (2004), Eur. J. Biochem., 271, 4241-4258.
[Turner 2004] Turner, A.J. Membrane alanyl aminopeptidase (2004), Handbook of Proteolytic Enzymes (Barrett, J. ; Rawlings, N. D. ; Woessner, J. F. , eds. ), 1, 289-294.
[Adang 2004] Adang, M.J. Insect aminopeptidase N (2004), Handbook of Proteolytic Enzymes (Barrett, J. ; Rawlings, N. D. ; Woessner, J. F. , eds. ), 1, 296-299.
[Butler 2004] Butler, M.J. Aminopeptidase N (Streptomyces lividans) (2004), Handbook of Proteolytic Enzymes (Barrett, J. ; Rawlings, N. D. ; Woessner, J. F. , eds. ), 1, 322-323.
[Gabrilovac 2004] Gabrilovac, J.; Cupic, B.; Breljak, D.; Zekusic, M.; Boranic, M. Expression of CD13/aminopeptidase N and CD10/neutral endopeptidase on cultured human keratinocytes (2004), Immunol. Lett., 91, 39-47.
[Chang 2005] Chang, Y.W.; Chen, S.C.; Cheng, E.C.; Ko, Y.P.; Lin, Y.C.; Kao, Y.R.; Tsay, Y.G.; Yang, P.C.; Wu, C.W.; Roffler, S.R. CD13 (aminopeptidase N) can associate with tumor-associated antigen L6 and enhance the motility of human lung cancer cells (2005), Int. J. Cancer, 116, 243-252.
[Kehlen 2004] Kehlen, A.; Geisler, M.; Olsen, J.; Sablotzki, A.; Langner, J.; Riemann, D. IL-10 and TGF-beta differ in their regulation of aminopeptidase N/CD13 expression in monocytes (2004), Int. J. Mol. Med., 13, 877-882.
[Shitomi 2006] Shitomi, Y.; Hayakawa, T.; Hossain, D.M.; Higuchi, M.; Miyamoto, K.; Nakanishi, K.; Sato, R.; Hori, H. A novel 96-kDa aminopeptidase localized on epithelial cell membranes of Bombyx mori midgut, which binds to Cry1Ac toxin of Bacillus thuringiensis (2006), J. Biochem., 139, 223-233.
[Alfalah 2006] Alfalah, M.; Krahn, M.P.; Wetzel, G.; von Horsten, S.; Wolke, C.; Hooper, N.; Kalinski, T.; Krueger, S.; Naim, H.Y.; Lendeckel, U. A mutation in aminopeptidase N (CD13) isolated from a patient suffering from leukemia leads to an arrest in the endoplasmic reticulum (2006), J. Biol. Chem., 281, 11894-11900.
[Roecken 2005] Roecken, C.; Licht, J.; Roessner, A.; Carl-McGrath, S. Canalicular immunostaining of aminopeptidase N (CD13) as a diagnostic marker for hepatocellular carcinoma (2005), J. Clin. Pathol., 58, 1069-1075.
[Agirregoitia 2005] Agirregoitia, N.; Laiz-Carrion, R.; Varona, A.; Rio, M.P.; Mancera, J.M.; Irazusta, J. Distribution of peptidase activity in teleost and rat tissues (2005), J. Comp. Physiol. B, 175, 433-444.
[Mabjeesh 2005] Mabjeesh, S.J.; Gal-Garber, O.; Milgram, J.; Feuermann, Y.; Cohen-Zinder, M.; Shamay, A. Aminopeptidase N gene expression and abundance in caprine mammary gland is influenced by circulating plasma peptide (2005), J. Dairy Sci., 88, 2055-2064.
[Mina-Osorio 2005] Mina-Osorio, P.; Ortega, E. Aminopeptidase N (CD13) functionally interacts with FcgammaRs in human monocytes (2005), J. Leukocyte Biol., 77, 1008-1017.
[Mina-Osorio 2006a] Mina-Osorio, P.; Shapiro, L.H.; Ortega, E. CD13 in cell adhesion: aminopeptidase N (CD13) mediates homotypic aggregation of monocytic cells (2006), J. Leukocyte Biol., 79, 719-730.
[Fetterer 2005] Fetterer, R.H.; Miska, K.B.; Barfield, R.C. Partial purification and characterization of an aminopeptidase from Eimeria tenella (2005), J. Parasitol., 91, 1280-1286.
[Kunii 2005] Kunii, R.; Nemoto, E.; Kanaya, S.; Tsubahara, T.; Shimauchi, H. Expression of CD13/aminopeptidase N on human gingival fibroblasts and up-regulation upon stimulation with interleukin-4 and interleukin-13 (2005), J. Periodontal Res., 40, 138-146.
[Bauvois 2006] Bauvois, B.; Dauzonne, D. Aminopeptidase-N/CD13 (EC 3.4.11.2) inhibitors: chemistry, biological evaluations, and therapeutic prospects (2006), Med. Res. Rev., 26, 88-130.
[Witek 2004] Witek, B.; Ochwanowska, E.; Kolataj, A.; Krol, T.; Baranowska, D.; Rafay, J. Insulin-induced changes of proteolytic activity of the lysosomal enzymes (2004), Neuroendocrinol. Lett., 25, 83-86.
[Ichimura 2006] Ichimura, E.; Yamada, M.; Nishikawa, K.; Abe, F.; Nakajima, T. Immunohistochemical expression of aminopeptidase N (CD13) in human lung squamous cell carcinomas, with special reference to bestatin adjuvant therapy (2006), Pathol. Int., 56, 296-300.
[Gasparello-Clemente 2003] Gasparello-Clemente, E.; Casis, L.; Varona, A.; Gil, J.; Irazusta, J.; Silveira, P.F. Aminopeptidases in visceral organs during alterations in body fluid volume and osmolality (2003), Peptides, 24, 1367-1372.
[Kasman 2005] Kasman, L.M. CD13/aminopeptidase N and murine cytomegalovirus infection (2005), Virology, 334, 1-9.
[Wentworth 2005] Wentworth, D.E.; Tresnan, D.B.; Turner, B.C.; Lerman, I.R.; Bullis, B.; Hemmila, E.M.; Levis, R.; Shapiro, L.H.; Holmes, K.V. Cells of human aminopeptidase N (CD13) transgenic mice are infected by human coronavirus-229E in vitro, but not in vivo (2005), Virology, 335, 185-197.
[Banegas 2006] Banegas, I.; Prieto, I.; Vives, F.; Alba, F.; de Gasparo, M.; Segarra, A.B.; Hermoso, F.; Duran, R.; Ramirez, M. Brain aminopeptidases and hypertension (2006), J. Renin Angiotensin Aldosterone Syst., 7, 129-134.
[Hatanaka 2007] Hatanaka, T.; Arima, J.; Uraji, M.; Uesugi, Y.; Iwabuchi, M. Characterization, cloning, sequencing, and expression of an aminopeptidase N from Streptomyces sp. TH-4 (2007), Appl. Microbiol. Biotechnol., 74, 347-356.
[Li 2007] Li, Q.; Fang, H.; Xu, W. Novel 3-galloylamido-N-substituted-2,6-piperidinedione-N-acetamide peptidomimetics as metalloproteinase inhibitors (2007), Bioorg. Med. Chem. Lett., 17, 2935-2938.
[Budatha 2007] Budatha, M.; Meur, G.; Kirti, P.B.; Dutta Gupta, A. Characterization of Bacillus thuringiensis Cry toxin binding novel GPI anchored aminopeptidase from fat body of the moth Spodoptera litura (2007), Biotechnol. Lett., 29, 1651-1657.
[Proost 2007] Proost, P.; Mortier, A.; Loos, T.; Vandercappellen, J.; Gouwy, M.; Ronsse, I.; Schutyser, E.; Put, W.; Parmentier, M.; Struyf, S.; Van Damme, J. Proteolytic processing of CXCL11 by CD13/aminopeptidase N impairs CXCR3 and CXCR7 binding and signaling and reduces lymphocyte and endothelial cell migration (2007), Blood, 110, 37-44.
[Demaegdt 2006] Demaegdt, H.; Lenaerts, P.J.; Swales, J.; De Backer, J.P.; Laeremans, H.; Le, M.T.; Kersemans, K.; Vogel, L.K.; Michotte, Y.; Vanderheyden, P.; Vauquelin, G. Angiotensin AT4 receptor ligand interaction with cystinyl aminopeptidase and aminopeptidase N: [125I]angiotensin IV only binds to the cystinyl aminopeptidase apo-enzyme (2006), Eur. J. Pharmacol., 546, 19-27.
[Contreras-Rodriguez 2006] Contreras-Rodriguez, A.; Seleem, M.N.; Schurig, G.G.; Sriranganathan, N.; Boyle, S.M.; Lopez-Merino, A. Cloning, expression and characterization of immunogenic aminopeptidase N from Brucella melitensis (2006), FEMS Immunol. Med. Microbiol., 48, 252-256.
[Vanderheyden 2006] Vanderheyden, P.M.; Demaegdt, H.; Swales, J.; Lenaerts, P.J.; De Backer, J.P.; Vogel, L.K.; Vauquelin, G. Synergistic inhibition of the enzymatic activity of aminopeptidase N by divalent metal ion chelators (2006), Fundam. Clin. Pharmacol., 20, 613-619.
[Kawamura 2007] Kawamura, J.; Shimada, Y.; Kitaichi, H.; Komoto, I.; Hashimoto, Y.; Kaganoi, J.; Miyake, M.; Yamasaki, S.; Kondo, K.; Imamura, M. Clinicopathological significance of aminopeptidase N/CD13 expression in human gastric carcinoma (2007), Hepatogastroenterology, 54, 36-40.
[Sonneck 2008] Sonneck, K.; Baumgartner, C.; Rebuzzi, L.; Marth, K.; Chen, K.W.; Hauswirth, A.W.; Florian, S.; Vrtala, S.; Buehring, H.J.; Valenta, R.; Valent, P. Recombinant allergens promote expression of aminopeptidase-N (CD13) on basophils in allergic patients (2008), Int. J. Immunopathol. Pharmacol., 21, 11-21.
[Shang 2008a] Shang, L.; Maeda, T.; Xu, W.; Kishioka, S. Evaluation of a novel aminopeptidase N inhibitor, in vitro, using two assay systems (2008), J. Enzyme Inhib. Med. Chem., 23, 198-205.
[de Gortari 2007] de Gortari, P.; Vargas, M.A.; Martinez, A.; Garcia-Vazquez, A.I.; Uribe, R.M.; Chavez-Gutierrez, L.; Magdaleno, V.; Boileau, G.; Charli, J.L.; Joseph-Bravo, P. Stage-specific modulation of neprilysin and aminopeptidase N in the limbic system during kindling progression (2007), J. Mol. Neurosci., 33, 252-261.
[Gera 2006] Gera, L.; Fortin, J.; Adam, A.; Stewart, J.M.; Marceau, F. Discovery of a dual-function peptide that combines aminopeptidase N inhibition and kinin B1 receptor antagonism (2006), J. Pharmacol. Exp. Ther., 317, 300-308.
[Yang 2008] Yang, L.E.; Sandberg, M.B.; Can, A.D.; Pihakaski-Maunsbach, K.; McDonough, A.A. Effects of dietary salt on renal Na+ transporter subcellular distribution, abundance, and phosphorylation status (2008), Am. J. Physiol. Renal Physiol., 295, F1003-F1016.
[Uehara 2009] Uehara, N.; Fujita, M.; Shimizu, T. Colorimetric assay of aminopeptidase N activity based on inhibition of the disassembly of gold nano-composites conjugated with a thermo-responsive copolymer (2009), Anal. Sci., 25, 267-273.
[Li 2008] Li, S.H.; Li, G.; Huang, H.M.; Xiong, F.; Liu, C.M.; Tu, G.G. The synthesis and preliminary activity assay in vitro of peptide-like derivatives as APN inhibitors (2008), Arch. Pharm. Res., 31, 1231-1239.
[Shim 2008] Shim, J.S.; Park, H.M.; Lee, J.; Kwon, H.J. Global and focused transcriptional profiling of small molecule aminopeptidase N inhibitor reveals its mechanism of angiogenesis inhibition (2008), Biochem. Biophys. Res. Commun., 371, 99-103.
[Zhang 2008a] Zhang, R.; Hua, G.; Andacht, T.M.; Adang, M.J. A 106-kDa aminopeptidase is a putative receptor for Bacillus thuringiensis Cry11Ba toxin in the mosquito Anopheles gambiae (2008), Biochemistry, 47, 11263-11272.
[Addlagatta 2008] Addlagatta, A.; Gay, L.; Matthews, B.W. Structural basis for the unusual specificity of Escherichia coli aminopeptidase N (2008), Biochemistry, 47, 5303-5311.
[Grzywa 2008] Grzywa, R.; Oleksyszyn, J. First synthesis of alpha-aminoalkyl-(N-substituted)thiocarbamoyl-phosphinates: inhibitors of aminopeptidase N (APN/CD13) with the new zinc-binding group (2008), Bioorg. Med. Chem. Lett., 18, 3734-3736.
[Wang 2008] Wang, Q.; Chen, M.; Zhu, H.; Zhang, J.; Fang, H.; Wang, B.; Xu, W. Design, synthesis, and QSAR studies of novel lysine derives as amino-peptidase N/CD13 inhibitors (2008), Bioorg. Med. Chem., 16, 5473-5481.
[Tu 2008] Tu, G.; Li, S.; Huang, H.; Li, G.; Xiong, F.; Mai, X.; Zhu, H.; Kuang, B.; Xu, W.F. Novel aminopeptidase N inhibitors derived from 1,3,4-thiadiazole scaffold (2008), Bioorg. Med. Chem., 16, 6663-6668.
[Shang 2008b] Shang, L.; Wang, Q.; Fang, H.; Mu, J.; Wang, X.; Yuan, Y.; Wang, B.; Xu, W. Novel 3-phenylpropane-1,2-diamine derivates as inhibitors of aminopeptidase N (APN) (2008), Bioorg. Med. Chem., 16, 9984-9990.
[Li 2009a] Li, X.; Wang, J.; Li, J.; Wu, J.; Li, Y.; Zhu, H.; Fan, R.; Xu, W. Novel aminopeptidase N inhibitors derived from antineoplaston AS2-5 (Part I) (2009), Bioorg. Med. Chem., 17, 3053-3060.
[Li 2009b] Li, X.; Wang, Y.; Wu, J.; Li, Y.; Wang, Q.; Xu, W. Novel aminopeptidase N inhibitors derived from antineoplaston AS2-5 (Part II) (2009), Bioorg. Med. Chem., 17, 3061-3071.
[Mawrin 2009] Mawrin, C.; Wolke, C.; Haase, D.; Krueger, S.; Firsching, R.; Keilhoff, G.; Paulus, W.; Gutmann, D.H.; Lal, A.; Lendeckel, U. Reduced activity of CD13/aminopeptidase N (APN) in aggressive meningiomas is associated with increased levels of SPARC (2009), Brain Pathol., 20, 200-210.
[Timofeeva 2008] Timofeeva, N.M.; Egorova, V.V.; Nikitina, A.A.; Dmitrieva, J.V. Delayed effects of the terms of separation of rat pups from lactating females and low-protein diet on enzyme activity in digestive and non-digestive organs (2008), Bull. Exp. Biol. Med., 145, 676-679.
[Zhang 2008b] Zhang, X.; Xu, W. Aminopeptidase N (APN/CD13) as a target for anti-cancer agent design (2008), Curr. Med. Chem., 15, 2850-2865.
[Valaitis 2008] Valaitis, A.P. Bacillus thuringiensis pore-forming toxins trigger massive shedding of GPI-anchored aminopeptidase N from gypsy moth midgut epithelial cells (2008), Insect Biochem. Mol. Biol., 38, 611-618.
[Gabrilovac 2008] Gabrilovac, J.; Breljak, D.; Cupic, B. Regulation of aminopeptidase N (EC 3.4.11.2; APN; CD13) on the HL-60 cell line by TGF-beta1 (2008), Int. Immunopharmacol., 8, 613-623.
[Cai 2008] Cai, J.; Kehoe, O.; Smith, G.M.; Hykin, P.; Boulton, M.E. The angiopoietin/Tie-2 system regulates pericyte survival and recruitment in diabetic retinopathy (2008), Invest. Ophthalmol. Vis. Sci., 49, 2163-2171.
[Takano 2008] Takano, T.; Katada, Y.; Moritoh, S.; Ogasawara, M.; Satoh, K.; Satoh, R.; Tanabe, M.; Hohdatsu, T. Analysis of the mechanism of antibody-dependent enhancement of feline infectious peritonitis virus infection: aminopeptidase N is not important and a process of acidification of the endosome is necessary (2008), J. Gen. Virol., 89, 1025-1029.
[Lukaszuk 2008] Lukaszuk, A.; Demaegdt, H.; Szemenyei, E.; Toth, G.; Tymecka, D.; Misicka, A.; Karoyan, P.; Vanderheyden, P.; Vauquelin, G.; Tourwe, D. Beta-homo-amino acid scan of angiotensin IV (2008), J. Med. Chem., 51, 2291-2296.
[Kuehlmann 2009] Kuehlmann, U.C.; Chwieralski, C.E.; van den Brule, S.; Roecken, C.; Reinhold, D.; Welte, T.; Buehling, F. Modulation of cytokine production and silica-induced lung fibrosis by inhibitors of aminopeptidase N and of dipeptidyl peptidase-IV-related proteases (2009), Life Sci., 84, 1-11.
[Teranishi 2008] Teranishi, J.; Ishiguro, H.; Hoshino, K.; Noguchi, K.; Kubota, Y.; Uemura, H. Evaluation of role of angiotensin III and aminopeptidases in prostate cancer cells (2008), Prostate, 68, 1666-1673.
[Mina-Osorio 2008] Mina-Osorio, P. The moonlighting enzyme CD13: old and new functions to target (2008), Trends Mol. Med., 14, 361-371.
[Yang 2009] Yang, K.; Wang, Q.; Su, L.; Fang, H.; Wang, X.; Gong, J.; Wang, B.; Xu, W. Design and synthesis of novel chloramphenicol amine derivatives as potent aminopeptidase N (APN/CD13) inhibitors (2009), Bioorg. Med. Chem., 17, 3810-3817.
[Liu 2009a] Liu, Y.; Shang, L.; Fang, H.; Zhu, H.; Mu, J.; Wang, Q.; Wang, X.; Yuan, Y.; Xu, W. Design, synthesis, and preliminary studies of the activity of novel derivatives of N-cinnamoyl-L-aspartic acid as inhibitors of aminopeptidase N/CD13 (2009), Bioorg. Med. Chem., 17, 7398-7404.
[Inagaki 2010] Inagaki, Y.; Tang, W.; Zhang, L.; Du, G.; Xu, W.; Kokudo, N. Novel aminopeptidase N (APN/CD13) inhibitor 24F can suppress invasion of hepatocellular carcinoma cells as well as angiogenesis (2010), Biosci. Trends, 4, 56-60.
[Saxena 2010] Saxena, A.; Rai, A.; Raina, V.; Seth, T.; Mitra, D.K. Expression of CD13/aminopeptidase N in precursor B-cell leukemia: role in growth regulation of B cells (2010), Cancer Immunol. Immunother., 59, 125-135.
[Cui 2010] Cui, S.X.; Qu, X.J.; Gao, Z.H.; Zhang, Y.S.; Zhang, X.F.; Zhao, C.R.; Xu, W.F.; Li, Q.B.; Han, J.X. Targeting aminopeptidase N (APN/CD13) with cyclic-imide peptidomimetics derivative CIP-13F inhibits the growth of human ovarian carcinoma cells (2010), Cancer Lett., 292, 153-162.
[Li 2010] Li, Q.; Fang, H.; Wang, X.; Xu, W. Novel cyclic-imide peptidomimetics as aminopeptidase N inhibitors. Structure-based design, chemistry and activity evaluation. II (2010), Eur. J. Med. Chem., 45, 1618-1626.
[Chen 2009] Chen, J.; Aimanova, K.G.; Pan, S.; Gill, S.S. Identification and characterization of Aedes aegypti aminopeptidase N as a putative receptor of Bacillus thuringiensis Cry11A toxin (2009), Insect Biochem. Mol. Biol., 39, 688-696.
[Liu 2009b] Liu, B.; Li, G.; Sui, X.; Yin, J.; Wang, H.; Ren, X. Expression and functional analysis of porcine aminopeptidase N produced in prokaryotic expression system (2009), J. Biotechnol., 141, 91-96.
[Nam 2010] Nam, E.; Lee, C. Contribution of the porcine aminopeptidase N (CD13) receptor density to porcine epidemic diarrhea virus infection (2010), Vet. Microbiol., 144, 41-50.
[Tsirulnikov 2012] Tsirulnikov, K.; Abuladze, N.; Bragin, A.; Faull, K.; Cascio, D.; Damoiseaux, R.; Schibler, M.J.; Pushkin, A. Inhibition of aminoacylase 3 protects rat brain cortex neuronal cells from the toxicity of 4-hydroxy-2-nonenal mercapturate and 4-hydroxy-2-nonenal (2012), Toxicol. Appl. Pharmacol., 263, 303-314.
[Shibata 2016] Shibata, M.; Koike, M.; Kusumi, S.; Sato, N.; Uchiyama, Y. A specific tripeptidyl substrate for tripeptidyl peptidase activity is effectively hydrolyzed by alanyl aminopeptidase/aminopeptidase N/CD13 in the rat kidney (2016), Arch. Histol. Cytol., 76, 1-8 .
[Gong 2016] Gong, Q.; Shi, W.; Li, L.; Ma, H. Leucine aminopeptidase may contribute to the intrinsic resistance of cancer cells toward cisplatin as revealed by an ultrasensitive fluorescent probe (2016), Chem. Sci., 7, 788-792 .
[Bizon 2017] Bizon, A.; Milnerowicz, H. The effect of passive and active exposure to tobacco smoke on lipid profile parameters and the activity of certain membrane enzymes in the blood of women in the first trimester of pregnancy (2017), Environ. Toxicol. Pharmacol., 53, 74-80 .
[Linz 2015] Linz, L.B.; Liu, S.; Chougule, N.P.; Bonning, B.C. In vitro evidence supports membrane alanyl aminopeptidase N as a receptor for a plant virus in the pea aphid vector (2015), J. Virol., 89, 11203-11212 .